ANO7 (Homo sapiens): relations recorded in Comparative Toxicogenomics Database
This database curates links between chemicals and genes. Its gene-to-gene pairs are inferred by rule, often only because both genes are linked to the same chemical, so the cited papers may not show a direct effect.

ANO7 has its expression controlled by PPARA [PMID 19710929].
ANO7 is affected by Arsenic [PMID 25304211]; BKM120 [PMID 36139627]; N(alpha)-methyl-L-tryptophan [PMID 31054353]; Resveratrol [PMID 23557933]; aflatoxin B1 [PMID 30157460]; aristolochic acid A [PMID 33212167]; benzo[a]pyrene [PMID 27901495, 30157460]; benzo[e]pyrene [PMID 30157460]; bisphenol A [PMID 31601247]; cisplatin [PMID 27594783]; dicrotophos [PMID 28302478]; methapyrilene [PMID 30157460]; pirinixic acid [PMID 19710929]; sotorasib [PMID 36139627]; trametinib [PMID 36139627]; valproic acid [PMID 29154799].